Effect of zofenopril on H2S and NO bioavailability
Oral Delivery
Systems for Gasotransmitters in Therapeutic
Applications. Yongwu Chen, et al. Polym Sci Technol. 2025 Jul 07;2(3). PMC13052577, F5

(a) Effect of zofenopril on H2S and NO bioavailability. Adapted from ref with permission. Copyright 2016 Wiley Blackwell on behalf of the American Heart Association. (b) GE increased NO production by activating the phosphatidylinositol 3-kinase (PI3K)/Akt pathway in cultured endothelial cells. Adapted from ref with permission. Copyright 2020 The Pharmaceutical Society of Japan. (c) Extraction of the IGTGIPGIW peptide and its role in promoting NO synthase and protein kinase B expression to increase NO release and restore diastolic blood pressure in spontaneously hypertensive rats. Adapted from ref with permission. Copyright 2022 under CC BY 4.0
